Organism: Helicobacter pylori (strain HPAG1)

Sub-pathway: 4-methyl-5-(2-phosphoethyl)-thiazole from 5-(2-hydroxyethyl)-4-methylthiazole
Step 1 of 1: Hydroxyethylthiazole kinase, gene thiM (HPAG1_0830), UniProt Q1CT25, EC 2.7.1.50
  5-(2-hydroxyethyl)-4-methylthiazole + ATP = 4-methyl-5-(2-phosphooxyethyl)-thiazole + ADP + H(+) [RHEA:24212]
  Cofactors: Mg(2+)
  Evidence for the pathway: by sequence model

Sub-pathway: thiamine phosphate from 4-amino-2-methyl-5-diphosphomethylpyrimidine and 4-methyl-5-(2-phosphoethyl)-thiazole
Step 1 of 1: Thiamine-phosphate synthase, gene thiE (HPAG1_0828), UniProt Q1CT27, EC 2.5.1.3
  2-[(2R,5Z)-2-carboxy-4-methylthiazol-5(2H)-ylidene]ethyl phosphate + 4-amino-2-methyl-5-(diphosphooxymethyl)pyrimidine + 2 H(+) = thiamine phosphate + CO2 + diphosphate [RHEA:47844]
  2-(2-carboxy-4-methylthiazol-5-yl)ethyl phosphate + 4-amino-2-methyl-5-(diphosphooxymethyl)pyrimidine + 2 H(+) = thiamine phosphate + CO2 + diphosphate [RHEA:47848]
  4-methyl-5-(2-phosphooxyethyl)-thiazole + 4-amino-2-methyl-5-(diphosphooxymethyl)pyrimidine + H(+) = thiamine phosphate + diphosphate [RHEA:22328]
  Cofactors: Mg(2+)
  Function: Condenses 4-methyl-5-(beta-hydroxyethyl)thiazole monophosphate (THZ-P) and 2-methyl-4-amino-5-hydroxymethyl pyrimidine pyrophosphate (HMP-PP) to form thiamine monophosphate (TMP).
  Evidence for the pathway: by sequence model

Pathway: thiamine diphosphate biosynthesis (cofactor biosynthesis) in Helicobacter pylori (strain HPAG1).
